PathWhiz transport with no transporter recorded (Mus musculus)

PC(22:1(13Z)/22:5(4Z,7Z,10Z,13Z,16Z)): Endoplasmic Reticulum Membrane <=> Mitochondrial membrane
PE(22:1(13Z)/22:5(7Z,10Z,13Z,16Z,19Z)): Mitochondrial Inner Membrane => Mitochondrial membrane
PE(22:1(13Z)/22:5(7Z,10Z,13Z,16Z,19Z)): Endoplasmic Reticulum Membrane => Mitochondrial membrane
PC(22:1(13Z)/22:5(7Z,10Z,13Z,16Z,19Z)): Endoplasmic Reticulum Membrane <=> Mitochondrial membrane
PE(22:1(13Z)/22:6(4Z,7Z,10Z,13Z,16Z,19Z)): Mitochondrial Inner Membrane => Mitochondrial membrane
PE(22:1(13Z)/22:6(4Z,7Z,10Z,13Z,16Z,19Z)): Endoplasmic Reticulum Membrane => Mitochondrial membrane
PC(22:1(13Z)/22:6(4Z,7Z,10Z,13Z,16Z,19Z)): Endoplasmic Reticulum Membrane <=> Mitochondrial membrane
PE(22:1(13Z)/24:0): Mitochondrial Inner Membrane => Mitochondrial membrane
PE(22:1(13Z)/24:0): Endoplasmic Reticulum Membrane => Mitochondrial membrane
PC(22:1(13Z)/24:0): Endoplasmic Reticulum Membrane <=> Mitochondrial membrane
PE(22:1(13Z)/24:1(15Z)): Mitochondrial Inner Membrane => Mitochondrial membrane
PE(22:1(13Z)/24:1(15Z)): Endoplasmic Reticulum Membrane => Mitochondrial membrane
PC(22:1(13Z)/24:1(15Z)): Endoplasmic Reticulum Membrane <=> Mitochondrial membrane
PE(22:2(13Z,16Z)/22:2(13Z,16Z)): Mitochondrial Inner Membrane => Mitochondrial membrane
PE(22:2(13Z,16Z)/22:2(13Z,16Z)): Endoplasmic Reticulum Membrane => Mitochondrial membrane
PC(22:2(13Z,16Z)/22:2(13Z,16Z)): Endoplasmic Reticulum Membrane <=> Mitochondrial membrane
PE(22:2(13Z,16Z)/22:4(7Z,10Z,13Z,16Z)): Mitochondrial Inner Membrane => Mitochondrial membrane
PE(22:2(13Z,16Z)/22:4(7Z,10Z,13Z,16Z)): Endoplasmic Reticulum Membrane => Mitochondrial membrane
PC(22:2(13Z,16Z)/22:4(7Z,10Z,13Z,16Z)): Endoplasmic Reticulum Membrane <=> Mitochondrial membrane
PE(22:2(13Z,16Z)/22:5(4Z,7Z,10Z,13Z,16Z)): Mitochondrial Inner Membrane => Mitochondrial membrane
PE(22:2(13Z,16Z)/22:5(4Z,7Z,10Z,13Z,16Z)): Endoplasmic Reticulum Membrane => Mitochondrial membrane
PC(22:2(13Z,16Z)/22:5(4Z,7Z,10Z,13Z,16Z)): Endoplasmic Reticulum Membrane <=> Mitochondrial membrane
PE(22:2(13Z,16Z)/22:5(7Z,10Z,13Z,16Z,19Z)): Mitochondrial Inner Membrane => Mitochondrial membrane
PE(22:2(13Z,16Z)/22:5(7Z,10Z,13Z,16Z,19Z)): Endoplasmic Reticulum Membrane => Mitochondrial membrane
PC(22:2(13Z,16Z)/22:5(7Z,10Z,13Z,16Z,19Z)): Endoplasmic Reticulum Membrane <=> Mitochondrial membrane
PE(22:2(13Z,16Z)/22:6(4Z,7Z,10Z,13Z,16Z,19Z)): Mitochondrial Inner Membrane => Mitochondrial membrane
PE(22:2(13Z,16Z)/22:6(4Z,7Z,10Z,13Z,16Z,19Z)): Endoplasmic Reticulum Membrane => Mitochondrial membrane
PC(22:2(13Z,16Z)/22:6(4Z,7Z,10Z,13Z,16Z,19Z)): Endoplasmic Reticulum Membrane <=> Mitochondrial membrane
PE(22:2(13Z,16Z)/24:0): Mitochondrial Inner Membrane => Mitochondrial membrane
PE(22:2(13Z,16Z)/24:0): Endoplasmic Reticulum Membrane => Mitochondrial membrane
PC(22:2(13Z,16Z)/24:0): Endoplasmic Reticulum Membrane <=> Mitochondrial membrane
PE(22:2(13Z,16Z)/24:1(15Z)): Mitochondrial Inner Membrane => Mitochondrial membrane
PE(22:2(13Z,16Z)/24:1(15Z)): Endoplasmic Reticulum Membrane => Mitochondrial membrane
PC(22:2(13Z,16Z)/24:1(15Z)): Endoplasmic Reticulum Membrane <=> Mitochondrial membrane
PE(22:4(7Z,10Z,13Z,16Z)/22:4(7Z,10Z,13Z,16Z)): Mitochondrial Inner Membrane => Mitochondrial membrane
PE(22:4(7Z,10Z,13Z,16Z)/22:4(7Z,10Z,13Z,16Z)): Endoplasmic Reticulum Membrane => Mitochondrial membrane
PC(22:4(7Z,10Z,13Z,16Z)/22:4(7Z,10Z,13Z,16Z)): Endoplasmic Reticulum Membrane <=> Mitochondrial membrane
PE(22:4(7Z,10Z,13Z,16Z)/22:5(4Z,7Z,10Z,13Z,16Z)): Mitochondrial Inner Membrane => Mitochondrial membrane
PE(22:4(7Z,10Z,13Z,16Z)/22:5(4Z,7Z,10Z,13Z,16Z)): Endoplasmic Reticulum Membrane => Mitochondrial membrane
PC(22:4(7Z,10Z,13Z,16Z)/22:5(4Z,7Z,10Z,13Z,16Z)): Endoplasmic Reticulum Membrane <=> Mitochondrial membrane
PE(22:4(7Z,10Z,13Z,16Z)/22:5(7Z,10Z,13Z,16Z,19Z)): Mitochondrial Inner Membrane => Mitochondrial membrane
PE(22:4(7Z,10Z,13Z,16Z)/22:5(7Z,10Z,13Z,16Z,19Z)): Endoplasmic Reticulum Membrane => Mitochondrial membrane
PC(22:4(7Z,10Z,13Z,16Z)/22:5(7Z,10Z,13Z,16Z,19Z)): Endoplasmic Reticulum Membrane <=> Mitochondrial membrane
PE(22:4(7Z,10Z,13Z,16Z)/22:6(4Z,7Z,10Z,13Z,16Z,19Z)): Mitochondrial Inner Membrane => Mitochondrial membrane
PE(22:4(7Z,10Z,13Z,16Z)/22:6(4Z,7Z,10Z,13Z,16Z,19Z)): Endoplasmic Reticulum Membrane => Mitochondrial membrane
PC(22:4(7Z,10Z,13Z,16Z)/22:6(4Z,7Z,10Z,13Z,16Z,19Z)): Endoplasmic Reticulum Membrane <=> Mitochondrial membrane
PE(22:4(7Z,10Z,13Z,16Z)/24:0): Mitochondrial Inner Membrane => Mitochondrial membrane
PE(22:4(7Z,10Z,13Z,16Z)/24:0): Endoplasmic Reticulum Membrane => Mitochondrial membrane
PC(22:4(7Z,10Z,13Z,16Z)/24:0): Endoplasmic Reticulum Membrane <=> Mitochondrial membrane
PE(22:4(7Z,10Z,13Z,16Z)/24:1(15Z)): Mitochondrial Inner Membrane => Mitochondrial membrane
PE(22:4(7Z,10Z,13Z,16Z)/24:1(15Z)): Endoplasmic Reticulum Membrane => Mitochondrial membrane
PC(22:4(7Z,10Z,13Z,16Z)/24:1(15Z)): Endoplasmic Reticulum Membrane <=> Mitochondrial membrane
PE(22:5(4Z,7Z,10Z,13Z,16Z)/22:5(4Z,7Z,10Z,13Z,16Z)): Mitochondrial Inner Membrane => Mitochondrial membrane
PE(22:5(4Z,7Z,10Z,13Z,16Z)/22:5(4Z,7Z,10Z,13Z,16Z)): Endoplasmic Reticulum Membrane => Mitochondrial membrane
PC(22:5(4Z,7Z,10Z,13Z,16Z)/22:5(4Z,7Z,10Z,13Z,16Z)): Endoplasmic Reticulum Membrane <=> Mitochondrial membrane
PE(22:5(4Z,7Z,10Z,13Z,16Z)/22:5(7Z,10Z,13Z,16Z,19Z)): Mitochondrial Inner Membrane => Mitochondrial membrane
PE(22:5(4Z,7Z,10Z,13Z,16Z)/22:5(7Z,10Z,13Z,16Z,19Z)): Endoplasmic Reticulum Membrane => Mitochondrial membrane
PC(22:5(4Z,7Z,10Z,13Z,16Z)/22:5(7Z,10Z,13Z,16Z,19Z)): Endoplasmic Reticulum Membrane <=> Mitochondrial membrane
PE(22:5(4Z,7Z,10Z,13Z,16Z)/22:6(4Z,7Z,10Z,13Z,16Z,19Z)): Mitochondrial Inner Membrane => Mitochondrial membrane
PE(22:5(4Z,7Z,10Z,13Z,16Z)/22:6(4Z,7Z,10Z,13Z,16Z,19Z)): Endoplasmic Reticulum Membrane => Mitochondrial membrane
PC(22:5(4Z,7Z,10Z,13Z,16Z)/22:6(4Z,7Z,10Z,13Z,16Z,19Z)): Endoplasmic Reticulum Membrane <=> Mitochondrial membrane
PE(22:5(4Z,7Z,10Z,13Z,16Z)/24:0): Mitochondrial Inner Membrane => Mitochondrial membrane
PE(22:5(4Z,7Z,10Z,13Z,16Z)/24:0): Endoplasmic Reticulum Membrane => Mitochondrial membrane
PC(22:5(4Z,7Z,10Z,13Z,16Z)/24:0): Endoplasmic Reticulum Membrane <=> Mitochondrial membrane
PE(22:5(4Z,7Z,10Z,13Z,16Z)/24:1(15Z)): Mitochondrial Inner Membrane => Mitochondrial membrane
PE(22:5(4Z,7Z,10Z,13Z,16Z)/24:1(15Z)): Endoplasmic Reticulum Membrane => Mitochondrial membrane
PC(22:5(4Z,7Z,10Z,13Z,16Z)/24:1(15Z)): Endoplasmic Reticulum Membrane <=> Mitochondrial membrane
PE(22:5(7Z,10Z,13Z,16Z,19Z)/22:5(7Z,10Z,13Z,16Z,19Z)): Mitochondrial Inner Membrane => Mitochondrial membrane
PE(22:5(7Z,10Z,13Z,16Z,19Z)/22:5(7Z,10Z,13Z,16Z,19Z)): Endoplasmic Reticulum Membrane => Mitochondrial membrane
PC(22:5(7Z,10Z,13Z,16Z,19Z)/22:5(7Z,10Z,13Z,16Z,19Z)): Endoplasmic Reticulum Membrane <=> Mitochondrial membrane
PE(22:5(7Z,10Z,13Z,16Z,19Z)/22:6(4Z,7Z,10Z,13Z,16Z,19Z)): Mitochondrial Inner Membrane => Mitochondrial membrane
PE(22:5(7Z,10Z,13Z,16Z,19Z)/22:6(4Z,7Z,10Z,13Z,16Z,19Z)): Endoplasmic Reticulum Membrane => Mitochondrial membrane
PC(22:5(7Z,10Z,13Z,16Z,19Z)/22:6(4Z,7Z,10Z,13Z,16Z,19Z)): Endoplasmic Reticulum Membrane <=> Mitochondrial membrane
PE(22:5(7Z,10Z,13Z,16Z,19Z)/24:0): Mitochondrial Inner Membrane => Mitochondrial membrane
PE(22:5(7Z,10Z,13Z,16Z,19Z)/24:0): Endoplasmic Reticulum Membrane => Mitochondrial membrane
PC(22:5(7Z,10Z,13Z,16Z,19Z)/24:0): Endoplasmic Reticulum Membrane <=> Mitochondrial membrane
PE(22:5(7Z,10Z,13Z,16Z,19Z)/24:1(15Z)): Mitochondrial Inner Membrane => Mitochondrial membrane
PE(22:5(7Z,10Z,13Z,16Z,19Z)/24:1(15Z)): Endoplasmic Reticulum Membrane => Mitochondrial membrane
PC(22:5(7Z,10Z,13Z,16Z,19Z)/24:1(15Z)): Endoplasmic Reticulum Membrane <=> Mitochondrial membrane
PE(22:6(4Z,7Z,10Z,13Z,16Z,19Z)/22:6(4Z,7Z,10Z,13Z,16Z,19Z)): Mitochondrial Inner Membrane => Mitochondrial membrane
PE(22:6(4Z,7Z,10Z,13Z,16Z,19Z)/22:6(4Z,7Z,10Z,13Z,16Z,19Z)): Endoplasmic Reticulum Membrane => Mitochondrial membrane
PC(22:6(4Z,7Z,10Z,13Z,16Z,19Z)/22:6(4Z,7Z,10Z,13Z,16Z,19Z)): Endoplasmic Reticulum Membrane <=> Mitochondrial membrane
PE(22:6(4Z,7Z,10Z,13Z,16Z,19Z)/24:0): Mitochondrial Inner Membrane => Mitochondrial membrane
PE(22:6(4Z,7Z,10Z,13Z,16Z,19Z)/24:0): Endoplasmic Reticulum Membrane => Mitochondrial membrane
PC(22:6(4Z,7Z,10Z,13Z,16Z,19Z)/24:0): Endoplasmic Reticulum Membrane <=> Mitochondrial membrane
PE(22:6(4Z,7Z,10Z,13Z,16Z,19Z)/24:1(15Z)): Mitochondrial Inner Membrane => Mitochondrial membrane
PE(22:6(4Z,7Z,10Z,13Z,16Z,19Z)/24:1(15Z)): Endoplasmic Reticulum Membrane => Mitochondrial membrane
PC(22:6(4Z,7Z,10Z,13Z,16Z,19Z)/24:1(15Z)): Endoplasmic Reticulum Membrane <=> Mitochondrial membrane
PE(24:0/24:0): Mitochondrial Inner Membrane => Mitochondrial membrane
PE(24:0/24:0): Endoplasmic Reticulum Membrane => Mitochondrial membrane
PC(24:0/24:0): Endoplasmic Reticulum Membrane <=> Mitochondrial membrane